Pathway: tricarboxylic acid cycle
Organism: Shigella boydii serotype 4 (strain Sb227)

Class: Carbohydrate metabolism

Sub-pathway: oxaloacetate from (S)-malate (quinone route)
Step 1 of 1: Probable malate:quinone oxidoreductase, gene mqo (SBO_2097), UniProt Q31Z33, EC 1.1.5.4
  (S)-malate + a quinone = a quinol + oxaloacetate [RHEA:46012]
  Cofactors: FAD
  Evidence for the pathway: by sequence model

Sub-pathway: succinate from succinyl-CoA (ligase route)
Step 1 of 1: Succinate--CoA ligase [ADP-forming] subunit beta, gene sucC (SBO_0586), UniProt Q324I4, EC 6.2.1.5
  succinyl-CoA + ADP + phosphate => succinate + ATP + CoA [RHEA:17661]
  succinyl-CoA + GDP + phosphate => GTP + succinate + CoA [RHEA:22120]
  Cofactors: Mg(2+)
  Function: Succinyl-CoA synthetase functions in the citric acid cycle (TCA), coupling the hydrolysis of succinyl-CoA to the synthesis of either ATP or GTP and thus represents the only step of substrate-level phosphorylation in the TCA. The beta subunit provides nucleotide specificity of the enzyme and binds the substrate succinate, while the binding sites for coenzyme A and phosphate are found in the alpha subunit.
  Evidence for the pathway: by sequence model
